hsa-miR-136-5p
Homo sapiens, miRTarBase

Content: experimentally tested microRNA to target interactions; genes are those of the organism named

Repressed targets with strong evidence (10):
- BCL2 (BCL2 apoptosis regulator): Luciferase reporter assay (site ugccaaaaucauuuuaauggagu, ugccaaaaucauuuuaaugcugu); PMID 22967897
- CBX4 (chromobox 4): Luciferase reporter assay, Western blotting, Immunohistochemistry (IHC), RNA-seq, Immunofluorescence, qRT-PCR, In situ hybridization; PMID 32503552
- CRNDE (colorectal neoplasia differentially expressed): Luciferase reporter assay, Western blotting, qRT-PCR; PMID 32808846
- IL6 (interleukin 6): Immunofluorescence, Luciferase reporter assay, qRT-PCR, Western blot; PMID 26450567
- MTDH (metadherin): Luciferase reporter assay (site aacuuuugguauaugauggagaa, aacuuuugguauaugaugcugaa); Luciferase reporter assay, qRT-PCR, Western blot; Luciferase reporter assay, qrt-pcr, microarray; PMID 22967897, 25266957, 31814886
- PPP2R2A (protein phosphatase 2 regulatory subunit Balpha): Luciferase reporter assay, qRT-PCR, Western blot (site CACAUUGUUAUAGCUACAUGGAG); PMID 23959478
- RASAL2 (RAS protein activator like 2): Luciferase reporter assay, qRT-PCR, Western blot; PMID 27108696
- ROCK1 (Rho associated coiled-coil containing protein kinase 1): Luciferase reporter assay, qRT-PCR, Western blotting (site CCCAUGUUGGACUUGAUGGAGAA); PMID 33717260
- TLK1 (tousled like kinase 1): Luciferase reporter assay, Western blotting, Immunohistochemistry (IHC), RNA-seq, Immunofluorescence, qRT-PCR; PMID 32503552
- YWHAZ (tyrosine 3-monooxygenase/tryptophan 5-monooxygenase activation protein zeta): Luciferase reporter assay, Western blotting, qRT-PCR (site AUUCAAAUAAAAGUGCAAUGGAGA); PMID 37192740

Weak evidence from HITS-CLIP, PMID 19536157 (28):
- ATOSB (atos homolog B)
- CCDC71L (coiled-coil domain containing 71 like)
- CENPM (centromere protein M)
- CHCHD3 (coiled-coil-helix-coiled-coil-helix domain containing 3)
- COA4 (cytochrome c oxidase assembly factor 4 homolog)
- CSNK1A1 (casein kinase 1 alpha 1)
- EGLN2 (egl-9 family hypoxia inducible factor 2)
- FAM229B (family with sequence similarity 229 member B)
- FAM9C (family with sequence similarity 9 member C)
- GALP (galanin like peptide)
- GANAB (glucosidase II alpha subunit)
- GMPS (guanosine monophosphate synthase)
- GRIN2A (glutamate ionotropic receptor NMDA type subunit 2A)
- HLA-DRB5 (major histocompatibility complex, class II, DR beta 5)
- KCNC3 (potassium voltage-gated channel subfamily C member 3)
- LGSN (lengsin, lens protein with glutamine synthetase domain)
- LYRM7 (LYR motif containing 7)
- NPVF (neuropeptide VF precursor)
- NR1H2 (nuclear receptor subfamily 1 group H member 2)
- OPA3 (outer mitochondrial membrane lipid metabolism regulator OPA3)
- PILRB (paired immunoglobin like type 2 receptor beta)
- SACK1F (scaffolding CK1 anchoring protein F)
- SAMD7 (sterile alpha motif domain containing 7)
- SERINC1 (serine incorporator 1)
- SLC12A3 (solute carrier family 12 member 3)
- SOX9 (SRY-box transcription factor 9)
- TTC33 (tetratricopeptide repeat domain 33)
- UNC13A (unc-13 homolog A)

Weak evidence from HITS-CLIP, PMID 21572407 (1):
- VCAM1 (vascular cell adhesion molecule 1)

Weak evidence from HITS-CLIP, PMID 23313552 (1):
- ENPP1 (ectonucleotide pyrophosphatase/phosphodiesterase 1)

Weak evidence from HITS-CLIP, PMID 23706177 (1):
RLIM

Weak evidence from HITS-CLIP, PMID 23824327 (42):
ABHD10 ADCYAP1R1 ATXN1 BSND C2CD2 CCDC140 CCDC18 CD55 CENPN CHCHD4 CSNK2A1 DDHD1 DISC1 DR1 FAM13B GABRG2 GAPVD1 GPR158 GUCA1B ICA1L MCU METTL1 NUBPL OLIG3 PAIP2B
PAK6 PER1 PNPT1 POLD3 PPP1R15A RBFOX2 RBM12B RBM8A SEC14L4 SELENON SNX9 TMEM170A URGCP-MRPS24 ZDHHC24 ZNF281 ZNF614 ZNF730

Weak evidence from HITS-CLIP, PMID 24374217 (43):
ABCC8, ABI2, ASAP1, CACNA1D, CAPZA2, CDC50A, DST, EIF4G3, FNIP1, G3BP2, GGA1, GNAS, H2AZ2, HIVEP2, KDM5A, LAMTOR3, LGALS8, LUZP6, MADD, MTMR4, MTPN, NARS1, NIPBL, NUCKS1, NUDT3,
OTULINL, PCLO, PERP, PHACTR2, PLEKHA6, PLOD2, RAB21, RNF6, SCARB2, SNAP25, SNX13, STAG2, TFRC, UBE2D3, UBQLN1, UBR3, ZCRB1, ZNF429

Weak evidence from HITS-CLIP, PMID 27418678 (5):
NRG2 OSTF1 REEP5 PAQR8 SMIM21

Weak evidence from PAR-CLIP, PMID 20371350 (7):
MSL2 BTF3L4 RPL7L1 EXOSC2 POTEM RCBTB1 POTEG

Weak evidence from PAR-CLIP, PMID 21572407 (6):
- SOCS7 (suppressor of cytokine signaling 7)
- PURB (purine rich element binding protein B)
- CSTF2T (cleavage stimulation factor subunit 2 tau variant)
- MIX23 (mitochondrial matrix import factor 23)
- FUT4 (fucosyltransferase 4)
- SYDE2 (synapse defective Rho GTPase homolog 2)

Weak evidence from PAR-CLIP, PMID 22012620 (6):
SLC37A3, ZNF621, FCGR3B, CMTM6, SEC14L5, ACOT9

Weak evidence from PAR-CLIP, PMID 23446348 (3):
- PAFAH1B1 (platelet activating factor acetylhydrolase 1b regulatory subunit 1)
- BZW1 (basic leucine zipper and W2 domains 1)
- SLC38A1 (solute carrier family 38 member 1)

Weak evidence from PAR-CLIP, PMID 23592263 (7):
TMTC3, EFHD2, RABL2B, FBLIM1, RAC1, RABL2A, ZNF148

Weak evidence from PAR-CLIP, PMID 26701625 (4):
IFI16, ILF3, ITPRID2, WBP11

Weak evidence from PAR-CLIP, PMID 27292025 (1):
FSD1L
